Daunorubicin biosynthesis: steps and enzymes across species

Class: Antibiotic biosynthesis. Curated in 5 organisms.

Members:
- Cytochrome P-450 monooxygenase DoxA (EC 1.14.13.181), 3 proteins: 13-deoxydaunorubicin + NADPH + O2 + H(+) = 13-dihydrodaunorubicin + NADP(+) + H2O; 13-dihydrodaunorubicin + NADPH + O2 + H(+) = daunorubicin + NADP(+) + 2 H2O; 13-deoxycarminomycin + NADPH + O2 + H(+) = 13-dihydrocarminomycin + NADP(+) + H2O; 13-dihydrocarminomycin + NADPH + O2 + H(+) = carminomycin + NADP(+) + 2 H2O
- Aklavinone 12-hydroxylase DnrF (EC 1.14.13.180), 2 proteins: aklavinone + NADPH + O2 + H(+) = epsilon-rhodomycinone + NADP(+) + H2O
- Aklanonic acid methyltransferase DnrC (EC 2.1.1.288), 1 protein: aklanonate + S-adenosyl-L-methionine = methyl aklanonate + S-adenosyl-L-homocysteine
- Aklanonic acid methyl ester cyclase DnrD (EC 5.5.1.23), 1 protein: methyl aklanonate = aklaviketone
- Carminomycin 4-O-methyltransferase DnrK (EC 2.1.1.292), 1 protein: carminomycin + S-adenosyl-L-methionine = daunorubicin + S-adenosyl-L-homocysteine + H(+)
- Rhodomycin D methylesterase DnrP (EC 3.1.1.-), 1 protein: rhodomycin D + H2O = 10-carboxy-13-deoxycarminomycin + methanol + H(+); 4-O-methylrhodomycin D + H2O = 10-carboxy-13-deoxydaunorubicin + methanol + H(+)
- TDP-daunosamine transferase DnrS (EC 2.4.1.-), 1 protein: dTDP-beta-L-daunosamine + epsilon-rhodomycinone = rhodomycin D + dTDP + H(+)
- Anthracycline biosynthesis protein DnrV, 1 protein
- Anthracycline acyl carrier protein DpsG, 1 protein
- Anthracycline acyl carrier protein DauA, 1 protein
- Aklanonic acid methyltransferase DauC (EC 2.1.1.288), 1 protein: aklanonate + S-adenosyl-L-methionine = methyl aklanonate + S-adenosyl-L-homocysteine
- Aklanonic acid methyl ester cyclase DauD (EC 5.5.1.23), 1 protein: methyl aklanonate = aklaviketone
- Aklaviketone reductase DauE (EC 1.1.1.362), 1 protein: aklavinone + NADP(+) = aklaviketone + NADPH + 2 H(+)
- Carminomycin 4-O-methyltransferase DauK (EC 2.1.1.292), 1 protein: carminomycin + S-adenosyl-L-methionine = daunorubicin + S-adenosyl-L-homocysteine + H(+)
- Rhodomycin D methylesterase DauP (EC 3.1.1.-), 1 protein: rhodomycin D + H2O = 10-carboxy-13-deoxycarminomycin + methanol + H(+); 4-O-methylrhodomycin D + H2O = 10-carboxy-13-deoxydaunorubicin + methanol + H(+)
- Anthracycline biosynthesis protein DauV, 1 protein
- Aklanonic acid methyl ester cyclase AcmA (EC 5.5.1.23), 1 protein: methyl aklanonate = aklaviketone
- Aklavinone 12-hydroxylase RdmE (EC 1.14.13.180), 1 protein: aklavinone + NADPH + O2 + H(+) = epsilon-rhodomycinone + NADP(+) + H2O
